Reaction: Reduced acceptor + NH4(+) + acetaldehyde = Acceptor + ethylamine + H2O
Not balanced or not checked.
Compounds:
- Reduced acceptor (MNXM1102420; sabiorkM:3063)
- NH4(+) (MNXM729302; chebi:28938), H4N, charge 1, SMILES [H][N+]([H])([H])[H]
- acetaldehyde (MNXM75; chebi:15343), C2H4O, charge 0, SMILES CC=O
- Acceptor (MNXM8975; keggC:C00028)
- ethylamine (MNXM924; chebi:566789), C2H8N, charge 1, SMILES CC[NH3+]
- H2O (WATER; mnx:WATER), H2O, charge 0, SMILES [H]O[H]

The same reaction in each source database:
- SABIO-RK: H2O + Ethylamine + Acceptor = NH3 + Acetaldehyde + Reduced acceptor

Names: methylamine dehydrogenase (amicyanin)
EC numbers: 1.4.9.1 (methylamine dehydrogenase (amicyanin))
Source identifiers: SABIO-RK 7968
MetaNetX MNXR133590
